Reaction: UDP (MNXM1102128) + Glutaredoxin (reduced) (MNXM741333) = dUDP (MNXM572) + Glutaredoxin (oxidized) (MNXM729075) + H2O (WATER)
Mass and charge balanced.
Compounds:
- UDP (MNXM1102128; chebi:58223), C9H11N2O12P2, charge -3, SMILES O=C1C=CN([C@@H]2O[C@H](COP(=O)([O-])OP(=O)([O-])[O-])[C@@H](O)[C@H]2O)C(=O)N1
- Glutaredoxin (reduced) (MNXM741333; biggM:grxrd), C6H9NO2S2*2, charge 0, SMILES [*]C(=O)C(CS)NC(=O)C([*])CS
- dUDP (MNXM572; chebi:60471), C9H11N2O11P2, charge -3, SMILES O=C1C=CN([C@H]2C[C@H](O)[C@@H](COP(=O)([O-])OP(=O)([O-])[O-])O2)C(=O)N1
- Glutaredoxin (oxidized) (MNXM729075; biggM:grxox), C6H7NO2S2*2, charge 0, SMILES [*]C(=O)C1CSSCC([*])C(=O)N1
- H2O (WATER; mnx:WATER), H2O, charge 0, SMILES [H]O[H]

The same reaction in each source database:
- BiGG: DUDP C9H11N2O11P2 + Glutaredoxin (oxidized) + H2O H2O = Glutaredoxin (reduced) + UDP C9H11N2O12P2

Names: Ribonucleoside-diphosphate reductase (UDP) (glutaredoxin)

Source identifiers: BiGG RNDR4b
MetaNetX MNXR146336
